MNXR129590: aryl-alcohol oxidase

Reaction: H2O2 (MNXM732620) + 3-chlorobenzaldehyde (MNXM8103) = O2 (MNXM735438) + (3-Chlorophenyl)methanol (MNXM8104)
Mass and charge balanced.
Compounds:
- H2O2 (MNXM732620; chebi:16240), H2O2, charge 0, SMILES [H]OO[H]
- 3-chlorobenzaldehyde (MNXM8103; metacycM:CPD-10660), C7H5ClO, charge 0, SMILES O=CC1=CC=CC(Cl)=C1
- O2 (MNXM735438; chebi:15379), O2, charge 0, SMILES O=O
- (3-Chlorophenyl)methanol (MNXM8104; chebi:194665), C7H7ClO, charge 0, SMILES OCC1=CC(Cl)=CC=C1
EC numbers: 1.1.3.7 (aryl-alcohol oxidase)

The same reaction in each source database:
- SABIO-RK 10290: O2 + 3-Chlorobenzyl alcohol = H2O2 + 3-Chlorobenzaldehyde
